Caption: A model of the checkpoint function of BUB1. (A) BUB1 functions upstream of MAD2; the checkpoint signaling pathway is presumably more complicated, but the fate (i.e., type of death) of the cells is the focus in this model. Purple arrows indicate the events that occur when the proteins fail to perform their functions. When defects in the kinetochore-microtubule attachment occur in BUB1-depleted cells, the cells enter CIMD. If MAD2 is absent, chromosomes are lost or gained. The resulting aneuploid cells then enter the subsequent G1 phase, and apoptosis, mitotic catastrophe–like death, or reproductive death occurs. (B) If the model in A is correct, then when BUB1 and MAD2 functions are disrupted, CIMD occurs, because BUB1 function is upstream in the pathway. MAD2 depletion did not substantially affect CIMD induced by BUB1 depletion, which strongly supports the model in A.
Paper: BUB1 mediation of caspase-independent mitotic death determines cell fate. Yohei Niikura, et al. J Cell Biol. 2007 Jul 16;178(2):283-296. PMC2064447, F8
Pathway figure: A model of the checkpoint function of BUB1
